methyl methanethiosulfonate
Rattus norvegicus, Comparative Toxicogenomics Database, MeSH C014674

Interactions in context:
- Dithiothreitol inhibits the reaction [methyl methanethiosulfonate inhibits the reaction [dexamethasone 21-methanesulfonate binds to NR3C1 protein]] (PMID 2226332)
- Dithiothreitol inhibits the reaction [methyl methanethiosulfonate inhibits the reaction [Dexamethasone binds to NR3C1 protein]] (PMID 2226332)
- methyl methanethiosulfonate inhibits the reaction [dexamethasone 21-methanesulfonate binds to NR3C1 protein] (PMID 2226332)
- methyl methanethiosulfonate inhibits the reaction [Dexamethasone binds to NR3C1 protein] (PMID 2226332)
- methyl methanethiosulfonate inhibits the reaction [NR3C1 protein binds to dexamethasone oxetanone] (PMID 1597467)
- methyl methanethiosulfonate inhibits the reaction [Hydrogen Peroxide promotes the reaction [Adenosine Triphosphate results in increased activity of P2RX2 protein]] (PMID 19793987)
- methyl methanethiosulfonate inhibits the reaction [Mercury promotes the reaction [Adenosine Triphosphate results in increased activity of P2RX2 protein]] (PMID 19793987)
